Rho-related GTP-binding protein RhoE (gene RND3, UniProt P61587, HMDBP08561, locus 2q23.3); also called Protein MemB, Rho family GTPase 3, Rho-related GTP-binding protein Rho8, Rnd3

Organism: Homo sapiens
EC: 3.6.5.2
Location: Golgi apparatus membrane; Peripheral membrane protein
General function: Involved in GTP binding
Specific function: Binds GTP but lacks intrinsic GTPase activity and is resistant to Rho-specific GTPase-activating proteins
Domains: Ras (PF00071)

Associated metabolites:
Guanosine triphosphate

Gene Ontology:
Component: cell part; intracellular
Function: gtp binding; guanyl ribonucleotide binding; guanyl nucleotide binding; purine nucleotide binding; binding; nucleotide binding
Process: signal transduction; regulation of cellular process; regulation of biological process; biological regulation; intracellular signal transduction; small gtpase mediated signal transduction

References:
PMID 15489334, PMID 9531558, PMID 11940653, PMID 8649376, PMID 12163169